A drug

## Properties
  Formula: C41H64O8
  Exact mass: 684.4601
  Mol weight: 684.94

## Efficacy
  Anti-inflammatory, Glucocorticoid receptor agonist

## Targets
  NR3C1 (GR)

## Pathways of the targets
  Neuroactive ligand-receptor interaction (hsa04080)

## Class
  Anti-inflammatory
  DG01955  Corticosteroid
  DG02068  Glucocorticoid

The drug described above: Prednisolone steaglate (BAN)
KEGG drug D08415
Also called: Prednisolone 21-steaglate; Sintisone (TN)

## Classification
  Anatomical Therapeutic Chemical (ATC) classification > A ALIMENTARY TRACT AND METABOLISM > A01 STOMATOLOGICAL PREPARATIONS > A01A STOMATOLOGICAL PREPARATIONS > A01AC Corticosteroids for local oral treatment > A01AC04 Prednisolone
  Anatomical Therapeutic Chemical (ATC) classification > A ALIMENTARY TRACT AND METABOLISM > A07 ANTIDIARRHEALS, INTESTINAL ANTIINFLAMMATORY/ANTIINFECTIVE AGENTS > A07E INTESTINAL ANTIINFLAMMATORY AGENTS > A07EA Corticosteroids acting locally > A07EA01 Prednisolone
  Anatomical Therapeutic Chemical (ATC) classification > C CARDIOVASCULAR SYSTEM > C05 VASOPROTECTIVES > C05A AGENTS FOR TREATMENT OF HEMORRHOIDS AND ANAL FISSURES FOR TOPICAL USE > C05AA Corticosteroids > C05AA04 Prednisolone
  Anatomical Therapeutic Chemical (ATC) classification > D DERMATOLOGICALS > D07 CORTICOSTEROIDS, DERMATOLOGICAL PREPARATIONS > D07A CORTICOSTEROIDS, PLAIN > D07AA Corticosteroids, weak (group I) > D07AA03 Prednisolone
  Anatomical Therapeutic Chemical (ATC) classification > D DERMATOLOGICALS > D07 CORTICOSTEROIDS, DERMATOLOGICAL PREPARATIONS > D07X CORTICOSTEROIDS, OTHER COMBINATIONS > D07XA Corticosteroids, weak, other combinations > D07XA02 Prednisolone
  Anatomical Therapeutic Chemical (ATC) classification > H SYSTEMIC HORMONAL PREPARATIONS, EXCL. SEX HORMONES AND INSULINS > H02 CORTICOSTEROIDS FOR SYSTEMIC USE > H02A CORTICOSTEROIDS FOR SYSTEMIC USE, PLAIN > H02AB Glucocorticoids > H02AB06 Prednisolone
  Anatomical Therapeutic Chemical (ATC) classification > R RESPIRATORY SYSTEM > R01 NASAL PREPARATIONS > R01A DECONGESTANTS AND OTHER NASAL PREPARATIONS FOR TOPICAL USE > R01AD Corticosteroids > R01AD02 Prednisolone
  Anatomical Therapeutic Chemical (ATC) classification > S SENSORY ORGANS > S01 OPHTHALMOLOGICALS > S01B ANTIINFLAMMATORY AGENTS > S01BA Corticosteroids, plain > S01BA04 Prednisolone
  Anatomical Therapeutic Chemical (ATC) classification > S SENSORY ORGANS > S01 OPHTHALMOLOGICALS > S01C ANTIINFLAMMATORY AGENTS AND ANTIINFECTIVES IN COMBINATION > S01CB Corticosteroids/antiinfectives/mydriatics in combination > S01CB02 Prednisolone
  Anatomical Therapeutic Chemical (ATC) classification > S SENSORY ORGANS > S02 OTOLOGICALS > S02B CORTICOSTEROIDS > S02BA Corticosteroids > S02BA03 Prednisolone
  Anatomical Therapeutic Chemical (ATC) classification > S SENSORY ORGANS > S03 OPHTHALMOLOGICAL AND OTOLOGICAL PREPARATIONS > S03B CORTICOSTEROIDS > S03BA Corticosteroids > S03BA02 Prednisolone
  Drug groups > Anti-inflammatory > DG01955  Corticosteroid > DG02068  Glucocorticoid > DG00093  Prednisolone
  Target-based classification of drugs > Nuclear receptors > Estrogen like receptors > 3-Ketosteroid receptor > NR3C1 (GR)

## Comment
  ATC code: A01AC04 A07EA01 C05AA04 D07AA03 D07XA02 H02AB06 R01AD02 S01BA04 S01CB02 S02BA03 S03BA02
  Chemical structure group: DG00093
  Product (DG00093): D00472<JP/US> D00980<JP/US> D00981<JP/US> D01239<JP> D03301<JP>

## Cross-references
  CAS: 5060-55-9
  PubChem: 96025101
  LigandBox: D08415
  NIKKAJI: J203.273B
